Signaling pathways contributing to mucus production
Targeting cell signaling in allergic asthma. Seyyed Shamsadin Athari. Signal Transduct Target Ther. 2019;4:45. PMC6799822, F7

Signaling pathways contributing to mucus production. The CLCA1 (a Serpin) and 15-lipoxygenase-1-dependent pathways are triggered following the binding of IL-13 to its receptor. These pathways lead to the phosphorylation of STAT-6, leading to MUC5AC gene expression and mucus production. EGFR signaling is initiated following the activation of the PKC δ and PKC θ isoforms. The activation of EGFR kinase induces the Ras–Raf–MEK1/2–ERK1/2 pathway and the transcription of MUC5AC gene in airways via binding of the Sp1 transcription factor to specific binding sites within the gene promoter. Notch activates γ-secretase-mediated proteolytic processes, and Hes1 inhibits MUC5AC expression and mucus production

Possible Homo sapiens genes, matched automatically to the figure's text: EGFR, STAT6, HES1, SP1, CLCA1, MUC5AC
